3-((3,5-bis(trifluoromethyl)phenyl)methyloxy)-2-phenylpiperidine
Mus musculus, Comparative Toxicogenomics Database, MeSH C103788

Interactions in context:
- 3-((3,5-bis(trifluoromethyl)phenyl)methyloxy)-2-phenylpiperidine inhibits the reaction [norbinaltorphimine inhibits the reaction [ginsenoside Re inhibits the reaction [PDYN gene mutant form promotes the reaction [Methamphetamine results in increased expression of AIF1 protein]]]] (PMID 29467000)
- 3-((3,5-bis(trifluoromethyl)phenyl)methyloxy)-2-phenylpiperidine inhibits the reaction [norbinaltorphimine inhibits the reaction [ginsenoside Re inhibits the reaction [PDYN gene mutant form promotes the reaction [Methamphetamine results in increased expression of BAX protein]]]] (PMID 29467000)
- 3-((3,5-bis(trifluoromethyl)phenyl)methyloxy)-2-phenylpiperidine inhibits the reaction [norbinaltorphimine inhibits the reaction [ginsenoside Re inhibits the reaction [PDYN gene mutant form promotes the reaction [Methamphetamine results in decreased expression of BCL2 protein]]]] (PMID 29467000)
- 3-((3,5-bis(trifluoromethyl)phenyl)methyloxy)-2-phenylpiperidine inhibits the reaction [norbinaltorphimine inhibits the reaction [ginsenoside Re inhibits the reaction [PDYN gene mutant form promotes the reaction [Methamphetamine results in increased cleavage of CASP3 protein]]]] (PMID 29467000)
- 3-((3,5-bis(trifluoromethyl)phenyl)methyloxy)-2-phenylpiperidine inhibits the reaction [[PDYN gene mutant form results in increased susceptibility to Methamphetamine] which results in increased expression of GFAP protein] (PMID 29467000)
- 3-((3,5-bis(trifluoromethyl)phenyl)methyloxy)-2-phenylpiperidine inhibits the reaction [norbinaltorphimine inhibits the reaction [ginsenoside Re inhibits the reaction [PDYN gene mutant form promotes the reaction [Methamphetamine results in decreased expression of TH protein]]]] (PMID 29467000)
- 3-((3,5-bis(trifluoromethyl)phenyl)methyloxy)-2-phenylpiperidine inhibits the reaction [PDYN gene mutant form results in increased susceptibility to Methamphetamine] (PMID 29467000)

Effects on cell and tissue processes:
- 3-((3,5-bis(trifluoromethyl)phenyl)methyloxy)-2-phenylpiperidine inhibits the reaction [norbinaltorphimine inhibits the reaction [ginsenoside Re inhibits the reaction [PDYN gene mutant form promotes the reaction [Methamphetamine results in increased dopamine metabolic process]]]], in Corpus Striatum (PMID 29467000)
- 3-((3,5-bis(trifluoromethyl)phenyl)methyloxy)-2-phenylpiperidine inhibits the reaction [norbinaltorphimine inhibits the reaction [ginsenoside Re inhibits the reaction [PDYN gene mutant form promotes the reaction [[Methamphetamine results in increased dopamine metabolic process] which results in decreased abundance of Dopamine]]]], in Corpus Striatum (PMID 29467000)
- 3-((3,5-bis(trifluoromethyl)phenyl)methyloxy)-2-phenylpiperidine inhibits the reaction [norbinaltorphimine inhibits the reaction [ginsenoside Re inhibits the reaction [PDYN gene mutant form promotes the reaction [[Methamphetamine results in increased dopamine metabolic process] which results in increased abundance of Dopamine metabolite]]]], in Corpus Striatum (PMID 29467000)
- 3-((3,5-bis(trifluoromethyl)phenyl)methyloxy)-2-phenylpiperidine inhibits the reaction [PDYN gene mutant form promotes the reaction [Methamphetamine results in increased dopamine metabolic process]], in Corpus Striatum (PMID 29467000)
- 3-((3,5-bis(trifluoromethyl)phenyl)methyloxy)-2-phenylpiperidine inhibits the reaction [PDYN gene mutant form promotes the reaction [[Methamphetamine results in increased dopamine metabolic process] which results in decreased abundance of Dopamine]], in Corpus Striatum (PMID 29467000)
- 3-((3,5-bis(trifluoromethyl)phenyl)methyloxy)-2-phenylpiperidine inhibits the reaction [PDYN gene mutant form promotes the reaction [[Methamphetamine results in increased dopamine metabolic process] which results in increased abundance of Dopamine metabolite]], in Corpus Striatum (PMID 29467000)
- 3-((3,5-bis(trifluoromethyl)phenyl)methyloxy)-2-phenylpiperidine inhibits the reaction [norbinaltorphimine inhibits the reaction [ginsenoside Re inhibits the reaction [PDYN gene mutant form promotes the reaction [Methamphetamine results in increased lipid oxidation]]]], in Corpus Striatum (PMID 29467000)
- 3-((3,5-bis(trifluoromethyl)phenyl)methyloxy)-2-phenylpiperidine inhibits the reaction [norbinaltorphimine inhibits the reaction [ginsenoside Re inhibits the reaction [PDYN gene mutant form promotes the reaction [[Methamphetamine results in increased lipid oxidation] which results in increased abundance of 4-hydroxy-2-nonenal]]]], in Corpus Striatum (PMID 29467000)
- 3-((3,5-bis(trifluoromethyl)phenyl)methyloxy)-2-phenylpiperidine inhibits the reaction [PDYN gene mutant form promotes the reaction [Methamphetamine results in increased lipid oxidation]], in Corpus Striatum (PMID 29467000)
- 3-((3,5-bis(trifluoromethyl)phenyl)methyloxy)-2-phenylpiperidine inhibits the reaction [PDYN gene mutant form promotes the reaction [[Methamphetamine results in increased lipid oxidation] which results in increased abundance of 4-hydroxy-2-nonenal]], in Corpus Striatum (PMID 29467000)
- 3-((3,5-bis(trifluoromethyl)phenyl)methyloxy)-2-phenylpiperidine inhibits the reaction [Methamphetamine results in increased positive regulation of microglial cell activation], in Corpus Striatum (PMID 29467000)
- 3-((3,5-bis(trifluoromethyl)phenyl)methyloxy)-2-phenylpiperidine inhibits the reaction [norbinaltorphimine inhibits the reaction [ginsenoside Re inhibits the reaction [PDYN gene mutant form promotes the reaction [Methamphetamine results in increased positive regulation of reactive oxygen species biosynthetic process]]]], in Corpus Striatum (PMID 29467000)
- 3-((3,5-bis(trifluoromethyl)phenyl)methyloxy)-2-phenylpiperidine inhibits the reaction [PDYN gene mutant form promotes the reaction [Methamphetamine results in increased positive regulation of reactive oxygen species biosynthetic process]], in Corpus Striatum (PMID 29467000)
- 3-((3,5-bis(trifluoromethyl)phenyl)methyloxy)-2-phenylpiperidine inhibits the reaction [norbinaltorphimine inhibits the reaction [ginsenoside Re inhibits the reaction [PDYN gene mutant form promotes the reaction [Methamphetamine results in increased protein oxidation]]]], in Corpus Striatum (PMID 29467000)
- 3-((3,5-bis(trifluoromethyl)phenyl)methyloxy)-2-phenylpiperidine inhibits the reaction [PDYN gene mutant form promotes the reaction [Methamphetamine results in increased protein oxidation]], in Corpus Striatum (PMID 29467000)
